Pathway figure: Tumor Epigenetically Upregulated Genes (EUG) in Epstein-Barr Virus Infection pathway
Paper: EBV Associated Breast Cancer Whole Methylome Analysis Reveals Viral and Developmental Enriched Pathways. Mohammad O. E. Abdallah, et al. Front Oncol. 2018;8:316. PMC6099083, F5
Possible Homo sapiens genes, matched automatically to the figure's text: MDM2, TBP, CD40, CD44, JAK3, TRAF6, NEDD4, IFNG, IRF3, IL10, STAT3, 100187907

Caption: Tumor Epigenetically Upregulated Genes (EUG) in Epstein-Barr Virus Infection pathway. Many genes bearing methylation marks that promote gene expression (hypomethylation in the promoter area and first exon or hypermethylation in the gene body region)–referred to in this study Epigenetically Upregulated Genes–were found to be integral parts of EBV Infection KEGG pathway (highlighted red and gray boxes). This group of genes showed significant enrichment for Epstein-Barr Virus Infection Pathway (red boxes are highly enriched nodes). Epstein-Barr Virus Infection KEGG Pathway was obtained from KEGG pathways database (http://www.kegg.jp/pathway/hsa05169).
